Decrease, Leaf development leads to Decrease, Growth
Key event relationship 2283, AOP-Wiki
Upstream event: Decrease, Leaf development
Downstream event: Decrease, Growth

Part of:
- Reduction in photophosphorylation leading to growth inhibition in aquatic plants (AOP 245)